E3 ubiquitin-protein ligase Topors
KEGG ortholog K10631
Symbol: TOPORS
EC: 2.3.2.27

[Diseases]
* Retinitis pigmentosa (H00527)

[Functional classification]
* KEGG Orthology (KO) > Brite Hierarchies > Protein families: genetic information processing > Ubiquitin system
* KEGG Orthology (KO) > Brite Hierarchies > Protein families: genetic information processing > Chromosome and associated proteins
* KEGG Orthology (KO) > Brite Hierarchies > Protein families: signaling and cellular processes > Cilium and associated proteins
* Enzymes > 2. Transferases > 2.3  Acyltransferases > 2.3.2  Aminoacyltransferases > 2.3.2.27  RING-type E3 ubiquitin transferase
* Ubiquitin system > Ubiquitin ligases (E3) > Single Ring-finger type E3 > Other single Ring-finger type E3
* Ubiquitin system > Ubiquitin ligases (E3) > UBL E3 ligases
* Chromosome and associated proteins > Eukaryotic type > Centrosome formation proteins > Centriole proteins
* Cilium and associated proteins > Primary cilia and associated proteins > Other primary cilia associated proteins

[Genes in model organisms]
* Homo sapiens (human): TOPORS
* Mus musculus (house mouse): Topors
* Drosophila melanogaster (fruit fly): Topors
* Rattus norvegicus (rat): Topors

[Cross-references]
* GO: 0019789

[References]
* Chu D et al. Cloning and characterization of LUN, a novel ring finger protein that is highly expressed in lung and specifically binds to a palindromic sequence. J Biol Chem 276:14004-13 (2001) doi:10.1074/jbc.M010262200
* Marshall H et al. Deficiency of the dual ubiquitin/SUMO ligase Topors results in genetic instability and an increased rate of malignancy in mice. BMC Mol Biol 11:31 (2010) doi:10.1186/1471-2199-11-31
* Chakarova CF et al. TOPORS, implicated in retinal degeneration, is a cilia-centrosomal protein. Hum Mol Genet 20:975-87 (2011) doi:10.1093/hmg/ddq543
* Lin L et al. topors, a p53 and topoisomerase I-binding RING finger protein, is a coactivator of p53 in growth suppression induced by DNA damage. Oncogene 24:3385-96 (2005) doi:10.1038/sj.onc.1208554
